MNXR149392: [2Fe-2S]-ferredoxin:NAD+ oxidoreductase

Reaction: 2 Reduced [2Fe-2S] ferredoxin (MNXM1096341) + NAD(+) (MNXM8) = 2 Oxidized [2Fe-2S] ferredoxin (MNXM1096342) + NADH (MNXM10)
Not balanced or not checked.
EC numbers: 1.18.1.3 (ferredoxin--NAD(+) reductase); 1.18.1.7 (ferredoxin--NAD(P)(+) reductase (naphthalene dioxygenase ferredoxin-specific))

The same reaction in each source database:
- KEGG R05875 ([2Fe-2S]-ferredoxin:NAD+ oxidoreductase): 2 Reduced [2Fe-2S] ferredoxin + NAD+ + H+ <=> 2 Oxidized [2Fe-2S] ferredoxin + NADH
